Curated chemical-gene interactions, Comparative Toxicogenomics Database
Organism: Mus musculus

The compound results in increased expression of mRNA:
- Atf3, Ccnd1, Ddit3, Gadd45b, Nos2, Pdk4, Slc27a1 (PMID 23567314)

The compound results in decreased expression of mRNA:
- Baat, Cyp2b10, Cyp3a11, Cyp7a1, Fabp1 (PMID 23567314)

The compound results in increased activity of protein:
- Ppara (PMID 22107727)

Interactions in context:
- [perfluoro-n-nonanoic acid co-treated with perfluorodecanoic acid co-treated with perfluoroundecanoic acid co-treated with the compound co-treated with perfluorooctanoic acid co-treated with perfluorooctane sulfonic acid] results in increased expression of DRD2 mRNA (PMID 34371090)
- Mn(III) 5,10,15,20-tetrakis(N-methylpyridinium-2-yl)porphyrin inhibits the reaction [the compound inhibits the reaction [Cyclic AMP results in increased expression of STAR mRNA]] (PMID 20100736)
- Mn(III) 5,10,15,20-tetrakis(N-methylpyridinium-2-yl)porphyrin inhibits the reaction [the compound inhibits the reaction [Cyclic AMP results in increased expression of STAR protein]] (PMID 20100736)
- the compound inhibits the reaction [Cyclic AMP results in increased expression of STAR mRNA] (PMID 20100736)
- the compound inhibits the reaction [Cyclic AMP results in increased expression of STAR protein] (PMID 20100736)
- [perfluoro-n-nonanoic acid co-treated with perfluorodecanoic acid co-treated with perfluoroundecanoic acid co-treated with the compound co-treated with perfluorooctanoic acid co-treated with perfluorooctane sulfonic acid] results in decreased expression of TH mRNA (PMID 34371090)

Effects on cell and tissue processes:
- [[perfluoro-n-nonanoic acid co-treated with perfluorodecanoic acid co-treated with perfluoroundecanoic acid co-treated with the compound co-treated with perfluorooctanoic acid co-treated with perfluorooctane sulfonic acid] results in increased negative regulation of dopamine biosynthetic process] which results in decreased abundance of Dopamine, in Brain (PMID 34371090)

Compound: perfluorododecanoic acid (MeSH C522391)
